# Thalidomide
KEGG compound C07910

Properties:
- Formula: C13H10N2O4
- Exact mass: 258.0641
- Mol weight: 258.23

Comment:
- Same as: D00754

Cross-references:
- CAS: 50-35-1
- PubChem: 10112
- ChEBI: 9513
- J-GLOBAL: J4.101G
